REI1 (SGD:S000000471)
GO-CAM causal activity model. Organism: Saccharomyces cerevisiae S288C.

Annotated activities:
- REI1 acts in mitotic cell cycle [genetic interaction: PMID 15107529]
- REI1 acts in ribosomal large subunit biogenesis [genetic interaction: PMID 16648468]
- REI1 acts in budding cell bud growth [genetic interaction: PMID 15107529]
- REI1 acts in nucleocytoplasmic transport [mutant phenotype: PMID 16651379]
- REI1 has sequence-specific DNA binding [high throughput direct assay: PMID 19111667]
- REI1 has zinc ion binding [automatically integrated combinatorial: PMID 30358795]
Other statements:
- REI1 (located in cytoplasm) [high throughput direct assay: PMID 14562095]
- REI1 (part of preribosome, large subunit precursor) [direct assay: PMID 16648468]